Relations of Homo sapiens LYPLA2P1 in Comparative Toxicogenomics Database, through Pathway Commons

LYPLA2P1 is affected by 2,3,7,8-tetrachlorodibenzodioxine [PMID 29704546]; CH-223191 [PMID 29704546]; Resveratrol [PMID 23557933]; cyclosporin A [PMID 20106945]; valproic acid [PMID 29154799].